L-lysine biosynthesis I in Arabidopsis thaliana
Subsystem of Published model iRS1597, a genome-scale metabolic model of Arabidopsis thaliana. It holds 1 reaction and 1 gene.
The model file names no subsystems; reactions are grouped by the subsystem or pathway that their identifiers have in BiGG, VMH, KEGG or MetaCyc, so a group may be only a fragment of its pathway.

1. L-Aspartate-4-semialdehyde hydro-lyase (adding pyruvate and
   Pyruvate + L-Aspartate 4-semialdehyde => 2 H2O + H+ + L-2,3-Dihydrodipicolinate  (cytoplasm)
   Genes: DHDPS2